Pathway figure: a) Signaling pathways and transcription regulation of adipogenesis
Paper: Prospects and challenges for cell-cultured fat as a novel food ingredient. Kyle D. Fish, et al. Trends Food Sci Technol. ;98:53-67. PMC7051019, Figure 2
Text mining of the figure suggests these Homo sapiens genes: INS, IGF1, EBP, SIRT1, SIRT2

Caption: a) Signaling pathways and transcription regulation of adipogenesis. The insulin (Ins) and insulin like growth factor 1 (IGF 1) pathways promoted lipid accumulation by inhibiting peroxisome proliferator-activated receptor gamma (PPARg), the master regulator of adipogenesis. The Wnt and hedgehog (HH) pathways conversely inhibit this process. CAAT/enhancer binding protein beta (C/EBPb) and C/EBPd activate PPARg and C/EBPa, which in turn form a positive feedback loop and promote expression of genes that drive the adipocyte phenotype. This pathway is regulated by a variety of other factors, including signal transducer and activator of transcription 5 (STAT5), sirtuin (SIRT 1 and 2), and foxhead box protein 01 (FOX01) (). b) Structure of fatty acids prevalent in consumer meat products.
